Left side:
- CMP-N-acetyl-8-O-acetyl-beta-neuraminate [CMP-N-β-acetyl-8-O-acetylneuraminate(2−)]: CHEBI:229977; formula C22H31N4O17P, charge -2; SMILES CC(=O)N[C@H]1[C@H]([C@H](O)[C@@H](CO)OC(C)=O)O[C@](OP(=O)([O-])OC[C@H]2O[C@@H](n3ccc(N)nc3=O)[C@H](O)[C@@H]2O)(C(=O)[O-])C[C@@H]1O
Right side:
- CMP-N-acetyl-9-O-acetyl-beta-neuraminate [CMP-N-β-acetyl-9-O-acetylneuraminate(2−)]: CHEBI:229947; formula C22H31N4O17P, charge -2; SMILES CC(=O)N[C@H]1[C@H]([C@H](O)[C@H](O)COC(C)=O)O[C@](OP(=O)([O-])OC[C@H]2O[C@@H](n3ccc(N)nc3=O)[C@H](O)[C@@H]2O)(C(=O)[O-])C[C@@H]1O
Reaction SMILES (left to right): [H][C@@]1([C@H](O)[C@@H](CO)OC(C)=O)O[C@](OP(=O)([O-])OC[C@H]2O[C@@H](N3C=CC(N)=NC3=O)[C@H](O)[C@@H]2O)(C(=O)[O-])C[C@H](O)[C@H]1NC(C)=O>>[H][C@@]1([C@H](O)[C@H](O)COC(C)=O)O[C@](OP(=O)([O-])OC[C@H]2O[C@@H](N3C=CC(N)=NC3=O)[C@H](O)[C@@H]2O)(C(=O)[O-])C[C@H](O)[C@H]1NC(C)=O
Status: approved, chemically balanced.

Literature: PMID:18677580, PMID:26169044

These participants make up RHEA:79563: CMP-N-acetyl-8-O-acetyl-beta-neuraminate = CMP-N-acetyl-9-O-acetyl-beta-neuraminate
Comment: This reaction can occur spontaneously
